Signaling mediated by p38-gamma and p38-delta
Source: NCI Pathway Interaction Database, through Pathway Commons. Organism: Homo sapiens.
Pathway Commons derived these pairs by rule from the database's reactions. Any PMIDs belong to those reactions, and may not test the pair.

Binary relations derived from the pathway's reactions:
- Ca ++ affects MAP2K6 [PMID 8663074, 8974401, 9362518, 9564042, 9639556, 9774977 and 13 more].
- MAPK12 changes the state of CCND1 [PMID 10438538].
- MAPK13 changes the state of EEF2K [PMID 11500363, 12171600, 14709557, 15024086, 18337751, 25670349 and 1 more].
- MAP2K6 controls phosphorylation of MAPK12 [PMID 7693711, 8633070, 8663524, 9430721, 9790884, 10066767 and 39 more].
- MAP3K20 controls phosphorylation of MAP2K6 [PMID 8663074, 8974401, 9362518, 9564042, 9639556, 9774977 and 13 more].
- MAPK12 controls phosphorylation of MAPT [PMID 8318230, 8858002, 8930358, 9062903, 9199504, 9202310 and 118 more].
- MAPK13 controls phosphorylation of EEF2K [PMID 11500363, 12171600, 14709557, 15024086, 18337751, 25670349 and 1 more]; MAPT [PMID 8318230, 8858002, 8930358, 9062903, 9199504, 9202310 and 155 more]; STMN1 [PMID 1737801, 7775478, 7925472, 8125092, 8144611, 8245003 and 116 more].
- PKN1 controls phosphorylation of MAP3K20 [PMID 12761180].
- Found in complexes with one another: MAPK12, SNTA1.

Genes (10): CCND1, EEF2K, MAP2K6, MAP3K20, MAPK12, MAPK13, MAPT, PKN1, SNTA1, STMN1
Small molecules (1): Ca ++